NONO (Homo sapiens): relations recorded in Comparative Toxicogenomics Database
Gene-to-gene relations here were derived automatically, often by joining two papers through a shared chemical. They need not mean that one gene acts on the other.

NONO has its expression controlled by FGF2 [PMID 37664457]; INS [PMID 28628672]; NAT10 [PMID 35877022].
NONO has its state changed by OGA.
NONO is affected by 2,4,6-tribromophenol [PMID 31675489]; 3',5'-cyclic UMP; 3,3',5,5'-tetrabromobisphenol A [PMID 31675489]; 3-isobutyl-1-methyl-7H-xanthine [PMID 28628672]; FR900359 [PMID 37730182]; acrolein [PMID 32699268]; aflatoxin B1 [PMID 27153756]; all-trans-retinoic acid [PMID 33167477]; alpha-pinene [PMID 32699268]; benzo[a]pyrene [PMID 27901495]; biochanin A [PMID 12111696]; bisphenol A [PMID 31675489, 34186270]; bisphenol F [PMID 28628672]; cadmium dichloride [PMID 26472689]; caffeine [PMID 35688186]; copper(II) oxide [PMID 25470785]; copper(II) sulfate [PMID 19549813]; decabromodiphenyl ether [PMID 31675489]; dexamethasone [PMID 28628672]; doxorubicin [PMID 29803840]; enzyme inhibitor [PMID 23301498]; indometacin [PMID 28628672]; ivermectin [PMID 32959892]; lead(0) [PMID 28903495]; methylparaben [PMID 31745603].
NONO is affected by ozone [PMID 32699268]; quercetin [PMID 19207037]; ribonucleotide; silicon dioxide [PMID 19073995, 25351596]; sodium arsenite [PMID 30528433]; tert-butyl hydroperoxide [PMID 15336504]; trichostatin A [PMID 28542535]; valproic acid [PMID 29154799]; volatile organic compound [PMID 32699268].